Functional roles, each with the reactions it catalyses.

GTP cyclohydrolase I (EC 3.5.4.16) type 1
  H2O + GTP => Formate + H+ + 7,8-Dihydroneopterin 3'-triphosphate (rxn00299)
  H2O + GTP <=> Formamidopyrimidine nucleoside triphosphate (rxn00302)
  2,5-Diamino-6-(5'-triphosphoryl-3',4'-trihydroxy-2'-oxopentyl)- amino-4-oxopyrimidine => H2O + 7,8-Dihydroneopterin 3'-triphosphate (rxn03174)
  H2O + Formamidopyrimidine nucleoside triphosphate <=> Formate + H+ + 2,5-Diaminopyrimidine nucleoside triphosphate (rxn03419)
  2,5-Diaminopyrimidine nucleoside triphosphate <=> 2,5-Diamino-6-(5'-triphosphoryl-3',4'-trihydroxy-2'-oxopentyl)- amino-4-oxopyrimidine (rxn03421)
GTP cyclohydrolase I (EC 3.5.4.16) type 2
  H2O + GTP => Formate + H+ + 7,8-Dihydroneopterin 3'-triphosphate (rxn00299)
  H2O + GTP <=> Formamidopyrimidine nucleoside triphosphate (rxn00302)
  2,5-Diamino-6-(5'-triphosphoryl-3',4'-trihydroxy-2'-oxopentyl)- amino-4-oxopyrimidine => H2O + 7,8-Dihydroneopterin 3'-triphosphate (rxn03174)
  H2O + Formamidopyrimidine nucleoside triphosphate <=> Formate + H+ + 2,5-Diaminopyrimidine nucleoside triphosphate (rxn03419)
  2,5-Diaminopyrimidine nucleoside triphosphate <=> 2,5-Diamino-6-(5'-triphosphoryl-3',4'-trihydroxy-2'-oxopentyl)- amino-4-oxopyrimidine (rxn03421)
6-pyruvoyl tetrahydrobiopterin synthase (EC 4.2.3.12)
  7,8-Dihydroneopterin 3'-triphosphate <=> Triphosphate + 6-Pyruvoyltetrahydropterin (rxn02986)
Sepiapterin reductase (EC 1.1.1.153)
  NADP + Tetrahydrobiopterin <=> NADPH + H+ + 6-Lactoyl-5,6,7,8-tetrahydropterin (rxn01324)
  NADP + 6-Lactoyl-5,6,7,8-tetrahydropterin <=> NADPH + H+ + 6-Pyruvoyltetrahydropterin (rxn02985)
Nitric oxide synthase oxygenase (EC 1.-.-.-)
  NADPH + O2 + 2 N-(omega)-Hydroxyarginine => NADP + 5 H+ + 2 Citrulline + 2 NO (rxn00082)
  NADPH + O2 + L-Arginine + H+ => H2O + NADP + N-(omega)-Hydroxyarginine (rxn00400)
Aromatic-amino-acid aminotransferase (EC 2.6.1.57)
  2-Oxoglutarate + L-Phenylalanine <=> L-Glutamate + Phenylpyruvate (rxn00493)
4-hydroxyphenylpyruvate dioxygenase (EC 1.13.11.27)
  O2 + Phenylpyruvate => CO2 + 2-Hydroxyphenylacetate (rxn00999)
  O2 + p-hydroxyphenylpyruvate => CO2 + Homogentisate (rxn01827)
FolM Alternative dihydrofolate reductase 1
  NADP + Tetrahydrofolate <=> NADPH + H+ + Dihydrofolate (rxn00686)
  NADP + Dihydrofolate <=> NADPH + H+ + Folate (rxn01602)
Acetoacetyl-CoA synthetase (EC 6.2.1.16)
  ATP + CoA + Acetoacetate <=> PPi + AMP + Acetoacetyl-CoA (rxn00988)
Phenylalanine-4-hydroxylase (EC 1.14.16.1)
  O2 + L-Phenylalanine + Tetrahydrobiopterin => H2O + L-Tyrosine + Dihydrobiopterin (rxn01315)
  O2 + L-Phenylalanine + Tetrahydrobiopterin => L-Tyrosine + 4a-Hydroxytetrahydrobiopterin (rxn04989)
Pterin-4-alpha-carbinolamine dehydratase (EC 4.2.1.96)
  4a-Hydroxytetrahydrobiopterin <=> H2O + Dihydrobiopterin (rxn03236)
Dihydroneopterin aldolase (EC 4.1.2.25)
  Dihydroneopterin <=> Glycolaldehyde + 6-hydroxymethyl dihydropterin (rxn02504)
2-amino-4-hydroxy-6-hydroxymethyldihydropteridine pyrophosphokinase (EC 2.7.6.3)
  ATP + 6-hydroxymethyl dihydropterin <=> AMP + H+ + 2-Amino-4-hydroxy-6-hydroxymethyl-7-8-dihydropteridinediphosphate (rxn02503)

Name of this SEED subsystem: Pterin metabolism 3
Class: Cofactors, Vitamins, Prosthetic Groups, Pigments > Folate and pterines